Equation: 5-dehydroepisterol + NADPH + O2 + H(+) = ergosta-5,7,22,24(28)-tetraen-3beta-ol + NADP(+) + 2 H2O
Left side:
- 5-dehydroepisterol [ergosta-5,7,24(28)-trien-3β-ol]: CHEBI:52972; formula C28H44O, charge 0; SMILES C=C(CC[C@@H](C)[C@H]1CC[C@H]2C3=CC=C4C[C@@H](O)CC[C@]4(C)[C@H]3CC[C@]12C)C(C)C
- NADPH [NADPH(4−)]: CHEBI:57783; formula C21H26N7O17P3, charge -4; SMILES NC(=O)C1=CN([C@@H]2O[C@H](COP(=O)([O-])OP(=O)([O-])OC[C@H]3O[C@@H](n4cnc5c(N)ncnc54)[C@H](OP(=O)([O-])[O-])[C@@H]3O)[C@@H](O)[C@H]2O)C=CC1
- O2 [dioxygen]: CHEBI:15379; formula O2, charge 0; SMILES O=O
- H(+) [hydron]: CHEBI:15378; formula H, charge 1; SMILES [H+]
Right side:
- ergosta-5,7,22,24(28)-tetraen-3beta-ol [ergosta-5,7,22,24(28)-tetraen-3β-ol]: CHEBI:18249; formula C28H42O, charge 0; SMILES C=C(/C=C/[C@@H](C)[C@H]1CC[C@H]2C3=CC=C4C[C@@H](O)CC[C@]4(C)[C@H]3CC[C@]12C)C(C)C
- NADP(+) [NADP(3−)]: CHEBI:58349; formula C21H25N7O17P3, charge -3; SMILES NC(=O)c1ccc[n+]([C@@H]2O[C@H](COP(=O)([O-])OP(=O)([O-])OC[C@H]3O[C@@H](n4cnc5c(N)ncnc54)[C@H](OP(=O)([O-])[O-])[C@@H]3O)[C@@H](O)[C@H]2O)c1
- 2 x H2O [water]: CHEBI:15377; formula H2O, charge 0; SMILES O
Reaction SMILES (left to right): [H][C@@]12CC[C@]([H])([C@H](C)CCC(=C)C(C)C)[C@@]1(C)CC[C@@]1([H])/C2=C\C=C2\C[C@@H](O)CC[C@@]21C.NC(=O)C1=CN([C@@H]2O[C@H](COP(=O)([O-])OP(=O)([O-])OC[C@H]3O[C@@H](N4C=NC5=C4N=CN=C5N)[C@H](OP(=O)([O-])[O-])[C@@H]3O)[C@@H](O)[C@H]2O)C=CC1.O=O.[H+]>>[H][C@@]12CC[C@]([H])([C@H](C)/C=C/C(=C)C(C)C)[C@@]1(C)CC[C@@]1([H])/C2=C\C=C2\C[C@@H](O)CC[C@@]21C.NC(=O)C1=CC=C[N+]([C@@H]2O[C@H](COP(=O)([O-])OP(=O)([O-])OC[C@H]3O[C@@H](N4C=NC5=C4N=CN=C5N)[C@H](OP(=O)([O-])[O-])[C@@H]3O)[C@@H](O)[C@H]2O)=C1.[H]O[H].[H]O[H]
Status: approved, chemically balanced.

Enzymes curated in Swiss-Prot (11 proteins, 7 organisms):
- Arabidopsis thaliana (Mouse-ear cress): CYP710A1 (O64697; experimental; PMID:16531502); CYP710A2 (O64698; experimental; PMID:16531502); CYP710A4 (Q9ZV28; by similarity); CYP710A3 (Q9ZV29; by similarity)
- Saccharomyces cerevisiae (strain ATCC 204508 / S288c) (Baker's yeast): ERG5 (P54781; physiological direction left-to-right; experimental; PMID:8543054, PMID:8635732)
- Solanum lycopersicum (Tomato) (Lycopersicon esculentum): CYP710A11 (Q1T7C2; experimental; PMID:16531502)
- Aspergillus fumigatus (strain ATCC MYA-4609 / CBS 101355 / FGSC A1100 / Af293) (Neosartorya fumigata): erg5 (Q4WK25; physiological direction left-to-right; by similarity)
- Candida albicans (strain SC5314 / ATCC MYA-2876) (Yeast): ERG5 (G1UB11; physiological direction left-to-right; by similarity)
- Gibberella zeae (strain ATCC MYA-4620 / CBS 123657 / FGSC 9075 / NRRL 31084 / PH-1) (Wheat head blight fungus) (Fusarium graminearum): ERG5B (A0A098DJ84; physiological direction left-to-right; curator inference; PMID:23442154); ERG5A (I1RE80; physiological direction left-to-right; curator inference; PMID:23442154)
- Schizosaccharomyces pombe (strain 972 / ATCC 24843) (Fission yeast): erg5 (O13820; physiological direction left-to-right; curator inference; PMID:18310029)

Literature: PMID:8543054, PMID:16246076, PMID:8635732

Enzyme classification: EC 1.14.19.41, sterol 22-desaturase
Gene Ontology function: GO:0000249 C-22 sterol desaturase (NADPH) activity
Cross-references: MetaCyc RXN3O-227; KEGG R07506
Rhea entry RHEA:33467.
